Complex: NR3C1-ZNF764 complex
Species: Homo sapiens
Database: CORUM
Description: In co-immunoprecipitation assays using HeLa cells, ZNF764 is associated with NR3C1 (glucocorticoid receptor; GR) in a dexamethasone-dependent fashion. ZNF764 alters GR-binding and transcriptional activity of some glucocorticoid-responsive genes positively, of others negatively.
Synonyms: GR-ZNF764 complex
Functions: nucleus; regulation of DNA-templated transcription; cellular response to glucocorticoid stimulus
Drugs: Using luciferase reporter gene experiments, it was shown that dexamethasone induces the formation of the NR3C1-ZNF764 complex and modifies the activity of NR3C1 (PMID: 28139699).
Cell line: HeLa cells
Purification: two hybrid; coimmunoprecipitation; chromatin immunoprecipitation assay
Reference: PMID 28139699

Subunits (2):
- ZNF264 (zinc finger protein 264): Zinc finger protein 264
- NR3C1 (nuclear receptor subfamily 3 group C member 1): Glucocorticoid receptor
